Pathway figure: Role of Adenosine Signaling on Pentylenetetrazole-Induced Seizures in Zebrafish
Paper: Role of Adenosine Signaling on Pentylenetetrazole-Induced Seizures in Zebrafish. Anna Maria Siebel, et al. Zebrafish. 2015 Apr 1;12(2):127-136. PMC4367497, F5

Caption: Schematic representation of modulation of adenosine signaling in controlling seizures. The scheme shows the action pathway and induced effects of each studied compound.
